Enzyme: small RNA 2'-O-methyltransferase
EC 2.1.1.386
Class: Transferases > Transferring one-carbon groups > Methyltransferases
Systematic name: S-adenosyl-L-methionine:[sRNA]-3'-end ribonucleotide 2'-O-methyltransferase
Also called: HENMT1 (gene name); HEN1 (gene name)

Reaction
  S-adenosyl-L-methionine + an [sRNA]-3'-end ribonucleotide = S-adenosyl-L-homocysteine + an [sRNA]-3'-end 2'-O-methylated ribonucleotide

Substrates
  S-adenosyl-L-methionine; [sRNA]-3'-end ribonucleotide

Products
  S-adenosyl-L-homocysteine; [sRNA]-3'-end 2'-O-methylated ribonucleotide

Comment
  The enzyme adds a 2'-O-methyl group to the ribose of the last nucleotide in several types of small RNAs (sRNAs), protecting the 3'-end of sRNAs from uridylation activity and subsequent degradation.

Orthologs
  small RNA 2'-O-methyltransferase (HENMT1, K20798): human HENMT1; Arabidopsis HEN1, AT4G20920

History
  EC 2.1.1.386 created 2022

References
  Park W et al. CARPEL FACTORY, a Dicer homolog, and HEN1, a novel protein, act in microRNA metabolism in Arabidopsis thaliana. Curr Biol 12:1484-95 (2002) PMID:12225663
  Yu B et al. Methylation as a crucial step in plant microRNA biogenesis. Science 307:932-5 (2005) PMID:15705854
  Kirino Y and Mourelatos Z. 2'-O-methyl modification in mouse piRNAs and its methylase. Nucleic Acids Symp Ser (Oxf) 417-8 (2007) PMID:18029764
  Huang Y et al. Structural insights into mechanisms of the small RNA methyltransferase HEN1. Nature 461:823-7 (2009) PMID:19812675
  Peng L et al. Identification of substrates of the small RNA methyltransferase Hen1 in mouse spermatogonial stem cells and analysis of its methyl-transfer domain. J Biol Chem 293:9981-9994 (2018) PMID:29703750
